hydroperoxy icosatetraenoate isomerase
EC 5.4.4.7
Class: Isomerases > Intramolecular transferases > Transferring hydroxy groups
Systematic name: hydroperoxyicosatetraenoate hydroxymutase
Also called: epidermal lipoxygenase-3 (ambiguous); eLOX3 (ambiguous)

## Reaction
a hydroperoxyicosatetraenoate = a hydroxyepoxyicosatrienoate

## Reactions in KEGG
12(S)-HPETE <=> Hepoxilin A3 (R07039)
12(S)-HPETE <=> Hepoxilin B3 (R07040)
Hydroperoxyicosatetraenoate <=> Hydroxyepoxyicosatrienoate (R10766)

## Substrates
hydroperoxyicosatetraenoate

## Products
hydroxyepoxyicosatrienoate

## Pathways
Arachidonic acid metabolism (map00590)
Metabolic pathways (map01100)

## Comment
Binds Fe2+. The enzyme from mammals accepts a range of hydroperoxyicosatetraenoates producing one or several different hydroxyepoxyicosatrienoates. The human enzyme has highest activity with (12R)-HPETE producing (5Z,8R,9E,11R,12R,14Z)-8-hydroxy-11,12-epoxyicosa-5,9,14-trienoate, followed by (12S)-HPETE producing (5Z,8Z,10R,11S,12S,14Z)-10-hydroxy-11,12-epoxyicosa-5,8,14-trienoate and (5Z,8R,9E,11S,12S,14Z)-8-hydroxy-11,12-epoxyicosa-5,9,14-trienoate [1]. The mouse enzyme has highest activity with (8S)-HPETE, producing (5Z,8S,9S,10R,11Z,14Z)-10-hydroxy-8,9-epoxyicosa-5,11,14-trienoate [2]. The enzymes also have the activity of EC 4.2.1.152, hydroperoxy icosatetraenoate dehydratase.

## Orthologs
hydroperoxy icosatetraenoate dehydratase/isomerase (ALOXE3, K18684): human ALOXE3

## History
EC 5.4.4.7 created 2014

## References
Yu Z et al. The lipoxygenase gene ALOXE3 implicated in skin differentiation encodes a hydroperoxide isomerase. Proc Natl Acad Sci U S A 100:9162-7 (2003) PMID:12881489
Yu Z et al. Human and mouse eLOX3 have distinct substrate specificities: implications for their linkage with lipoxygenases in skin. Arch Biochem Biophys 455:188-96 (2006) PMID:17045234
Zheng Y and Brash AR. Dioxygenase activity of epidermal lipoxygenase-3 unveiled: typical and atypical features of its catalytic activity with natural and synthetic polyunsaturated fatty acids. J Biol Chem 285:39866-75 (2010) PMID:20921226
